Pathway figure: Insulin Receptor: An Important Target for the Development of Novel Medicines and Pesticides
Paper: The Insulin Receptor: An Important Target for the Development of Novel Medicines and Pesticides. Xiaohong Zhang, et al. Int J Mol Sci. 2022 Jul;23(14):7793. PMC9325136, F2
Text mining of the figure suggests these Mus musculus genes: Tsc2, Grb2, ras

Caption: Activation of the IR in insulin signaling pathways. PI3K/AKT pathways: phosphatidylinositol-3-kinase signaling pathways; MAPK pathway: mitogen-activated protein kinase pathway.
